Caption: Subgraph of fasting BNM highlighting a potential SMM pathway. Nodes represent the metabolite, genotype and phenotype variables and edges represent the conditional dependencies between them. The maternal features are represented by square nodes and the offspring features are represented by circle nodes. Newborn outcome variables are grey, genotypes are green, and the remaining colors correspond to different metabolite classes. The solid, red edges correspond to the purported SMM pathway with statistically significant IDE after FDR correction and positive proportion mediated in the training data set, with nominal significance and positive PM confirmed in the validation data set. Dashed, grey edges correspond to nodes adjacent to the SMM pathway. AA, amino acid; AC, acylcarnitine; CHO, carbohydrate; FA, fatty acid; GC/TCA, glycolysis/tricarboxylic acid cycle; OA, organic acid; PUR/PYR, purine or pyrimidine.
Paper: Network Approaches to Integrate Analyses of Genetics and Metabolomics Data with Applications to Fetal Programming Studies. Alan Kuang, et al. Metabolites. 2022 Jun;12(6):512. PMC9229972, F2
Pathway figure: Network Approaches to Integrate Analyses of Genetics and Metabolomics Data with Applications to Fetal Programming Studies
